Secondary metabolite biosynthesis in Digenea simplex (Marine red alga) (Conferva simplex)

Class: Secondary metabolite biosynthesis

Member: Magnesium-dependent glutamate N-prenyltransferase, gene kabA, UniProt A0A4D6IA24, EC 2.5.1.-
  dimethylallyl diphosphate + L-glutamate => prekainate + diphosphate [RHEA:67476] PMID:30995339, PMID:32457155
  Cofactors: Mg(2+)
  Evidence for the pathway: experimental (PMID:30995339)
Member: Alpha-ketoglutarate dependent kainoid synthase, gene kabC, UniProt A0A4D6IA61, EC 1.14.11.-
  prekainate + 2-oxoglutarate + O2 => kainate + succinate + CO2 + H2O [RHEA:67480] PMID:30995339
  prekainate + 2-oxoglutarate + O2 + H(+) => kainate lactone + succinate + CO2 + H2O [RHEA:68224] PMID:30995339
  Cofactors: Fe(2+)
  Regulation: Inhibited by the iron chelator EDTA.
  Function: Iron/ascorbate-dependent oxidoreductase: part of the gene cluster that mediates the biosynthesis of kainic acid (KA) and derivatives, natural products with neurochemical activity acting as ionotropic glutamate receptor (iGluR) agonists, thus being neurotoxins (PubMed:30995339). Catalyzes the conversion of prekainic acid to kainic acid and kainic acid lactone (PubMed:30995339).
  Evidence for the pathway: experimental (PMID:30995339)
